A KEGG ortholog group

This ortholog is hemolysin E.
KEGG ortholog K11139
Symbol: hlyE, clyA, sheA

[Genes in model organisms]
* Escherichia coli K-12 MG1655: hlyE
